Ligand: [125I]Hpp-desArg10HOE140
Type: peptide

Targets:
1. B1 receptor [BDKRB1] (antagonist; pKd 10.0; human; PMID 12025957, 16689671)
2. B1 receptor [BDKRB1] (antagonist; pKd 10.0; human)